Pathway figure: AKAP-Lbc integrates multiple signaling pathways
Paper: Networking with AKAPs. Emily J. Welch, et al. Mol Interv. 2010 Apr;10(2):86-97. PMC2895371, F3

Caption: AKAP-Lbc integrates multiple signaling pathways. GPCRs such as M1 muscarinic receptor (M1-R) initiate a signaling cascade involving PKC-mediated activation of PKD and phosphorylation of HDAC in the nucleus. In another pathway, Gα12-coupled receptors such as the lysophospholipid receptor (LPA-R) stimulate the intrinsic Rho-GEF activity of AKAP-Lbc. When cAMP concentrations are low (top panel), PKD activity is relatively low and Rho-GEF activity relatively high. Gαs-coupled receptors such as βAR stimulate production of cAMP (orange cloud) by adenylyl cyclases (bottom panel), leading to the activation of PKA. Phosphorylation of AKAP-Lbc by PKA accentuates PKD signaling and curtails Rho-GEF activity. For simplicity, both panels show conditions where Gαq/11 and Gα12 pathways are active. HDAC, histone deacetylase; LPA-R, Lysophosphatidic acid receptor; βAR, beta-adrenergic receptor; LC3, microtubule associated protein light chain 3.
